Pathway figure: Pharmacometabolomics of Response to Sertraline and to Placebo in Major Depressive Disorder – Possible Role for Methoxyindole Pathway
Paper: Pharmacometabolomics of Response to Sertraline and to Placebo in Major Depressive Disorder – Possible Role for Methoxyindole Pathway. Hongjie Zhu, et al. PLoS One. 2013;8(7):e68283. PMC3714282, F2

Caption: Panels A and B show correlations of metabolites at baseline with the four week treatment response in the sertraline and placebo groups, respectively. The correlations are color coded as indicated by the color bar. Panels C and D show four week metabolic changes unique to responders in the sertraline and placebo groups respectively. Abbreviations: HIOMT = hydroxyindole-O-methyltransferase; 5-HIAD = 5-Hydroxyindole acetyldehyde; NM-5-HT = N-methyl serotonin; 5-HTPOL = 5-Hydroxytryptophol; 5-MIAA = 5-Methoxyindole acetic acid; 5-MTPM = 5-methoxytryptamine. For the remaining metabolites, see .
